Pathway: UMP biosynthesis via de novo pathway
Organism: Escherichia coli O7:K1 (strain IAI39 / ExPEC)

Class: Pyrimidine metabolism

Sub-pathway: (S)-dihydroorotate from bicarbonate
Step 2 of 3: Aspartate carbamoyltransferase catalytic subunit, gene pyrB (ECIAI39_4720), UniProt B7NUG1, EC 2.1.3.2
  carbamoyl phosphate + L-aspartate = N-carbamoyl-L-aspartate + phosphate + H(+) [RHEA:20013]
  Evidence for the pathway: by sequence model
Step 3 of 3: Dihydroorotase, gene pyrC (ECIAI39_2101), UniProt B7NL72, EC 3.5.2.3
  (S)-dihydroorotate + H2O = N-carbamoyl-L-aspartate + H(+) [RHEA:24296]
  Cofactors: Zn(2+)
  Function: Catalyzes the reversible cyclization of carbamoyl aspartate to dihydroorotate.
  Evidence for the pathway: by sequence model

Sub-pathway: orotate from (S)-dihydroorotate (quinone route)
Step 1 of 1: Dihydroorotate dehydrogenase (quinone), gene pyrD (ECIAI39_2202), UniProt B7NM29, EC 1.3.5.2
  (S)-dihydroorotate + a quinone = orotate + a quinol [RHEA:30187]
  Cofactors: FMN
  Location: Cell membrane; Peripheral membrane protein
  Evidence for the pathway: by sequence model

Sub-pathway: UMP from orotate
Step 1 of 2: Orotate phosphoribosyltransferase, gene pyrE (ECIAI39_4161), UniProt B7NQ04, EC 2.4.2.10
  orotidine 5'-phosphate + diphosphate = orotate + 5-phospho-alpha-D-ribose 1-diphosphate [RHEA:10380]
  Cofactors: Mg(2+)
  Function: Catalyzes the transfer of a ribosyl phosphate group from 5-phosphoribose 1-diphosphate to orotate, leading to the formation of orotidine monophosphate (OMP).
  Evidence for the pathway: by sequence model
Step 2 of 2: Orotidine 5'-phosphate decarboxylase, gene pyrF (ECIAI39_1622), UniProt B7NVQ5, EC 4.1.1.23
  orotidine 5'-phosphate + H(+) = UMP + CO2 [RHEA:11596]
  Evidence for the pathway: by sequence model
